MNXR188085: Ecotine transport in via ABC system

Reaction: Ectoine [side 1] + H(+) [side 1] + ADP [side 1] + phosphate [side 1] = Ectoine [side 2] + ATP [side 1] + H2O [side 1]
Mass and charge balanced. Transport between compartments.
Compounds:
- Ectoine (MNXM1101176; biggM:ectoine)
- H(+) (MNXM1; mnx:PROTON), H, charge 1, SMILES [H+]
- ADP (MNXM40333; chebi:456216), C10H12N5O10P2, charge -3, SMILES NC1=NC=NC2=C1N=CN2[C@@H]1O[C@H](COP(=O)([O-])OP(=O)([O-])[O-])[C@@H](O)[C@H]1O
- phosphate (MNXM9; chebi:43474), HO4P, charge -2, SMILES [H]OP(=O)([O-])[O-]
- ATP (MNXM3; chebi:30616), C10H12N5O13P3, charge -4, SMILES NC1=NC=NC2=C1N=CN2[C@@H]1O[C@H](COP(=O)([O-])OP(=O)([O-])OP(=O)([O-])[O-])[C@@H](O)[C@H]1O
- H2O (WATER; mnx:WATER), H2O, charge 0, SMILES [H]O[H]

The same reaction in each source database:
- BiGG ECTOINEabc (Ecotine transport in via ABC system): ADP C10H12N5O10P2 [cytosol] + H+ [cytosol] + Phosphate [cytosol] + Ectoine C6H12N2O2 [cytosol] = ATP C10H12N5O13P3 [cytosol] + H2O H2O [cytosol] + Ectoine C6H12N2O2 [extracellular]
